Possible Homo sapiens genes, matched automatically to the figure's text: AN, DAP, RGR

Caption: Functional SNPs in the amino acid biosynthesis pathway of P. trichocarpa in three representative genotypes.Distribution of SNPs in three representative genotypes which have a low (RGR = 0.04), average (RGR = 7.25), and high (RGR = 42.08) growth rate. Metabolite names are shown in blue, gene IDs in black and corresponding enzymes in orange. Activating SNPs are marked in green and inactivating SNPs in red, below the gene that they feature in. The net fold‐change in flux (increase/decrease) through a reaction due to SNPs is given next to it, with a flux increase shown in green with an upward arrow and a flux decrease shown in red with a downward arrow. AK, aspartate kinase; ASA dehydrogenase, aspartate‐semialdehyde dehydrogenase; dapA, 4‐hydroxy‐tetrahydrodipicolinate synthase; DAP‐decarboxylase, diaminopimelate decarboxylase; HSD, homoserine dehydrogenase; ll‐DAP‐AT, ll‐diaminopimelate aminotransferase.
Paper: SNPeffect: identifying functional roles of SNPs using metabolic networks. Debolina Sarkar, et al. Plant J. 2020 Jul;103(2):512-531. PMC9328443, F6
Pathway figure: SNPeffect: identifying functional roles of SNPs using metabolic networks
